Alpha-ribazole biosynthesis in Escherichia coli O81 (strain ED1a)

Class: Nucleoside biosynthesis

Sub-pathway: alpha-ribazole from 5,6-dimethylbenzimidazole
Step 1 of 2: Nicotinate-nucleotide--dimethylbenzimidazole phosphoribosyltransferase, gene cobT (ECED1_2327), UniProt B7MWP8, EC 2.4.2.21
  5,6-dimethylbenzimidazole + nicotinate beta-D-ribonucleotide = alpha-ribazole 5'-phosphate + nicotinate + H(+) [RHEA:11196]
  Evidence for the pathway: by sequence model
